Vitamine B6 Metabolism in Faecalibacterium prausnitzii
Subsystem of OptFlux repository model iFap484, a genome-scale metabolic model of Faecalibacterium prausnitzii. It holds 6 reactions and 3 genes.

1. O-Phospho-4-hydroxy-L-threonine:2-oxoglutarate aminotransferase, EC 2.6.1.52
   L-Glutamate_C5H9NO4 + 2-Oxo-3-hydroxy-4-phosphobutanoate_C4H7O8P <-> 2-Oxoglutarate_C5H6O5 + O-Phospho-4-hydroxy-L-threonine_C4H10NO7P  (cytosol)
   Genes: FAEPRAA2165_00422

2. 4-Hydroxy-L-threonine synthase, EC 4.2.3, 4.2.3.1
   H2O_H2O + O-Phospho-4-hydroxy-L-threonine_C4H10NO7P -> Phosphate_H3O4P + 4-Hydroxy-L-threonine_C4H9NO4  (cytosol)
   Genes: FAEPRAA2165_02385

3. pyridoxal kinase, EC 2.7.1.35
   ATP_C10H16N5O13P3 + Pyridoxal_C8H9NO3 -> ADP_C10H15N5O10P2 + H+ + Pyridoxal 5'-phosphate_C8H10NO6P  (cytosol)
   Genes: FAEPRAA2165_01703

4. pyridoxine kinase, EC 2.7.1.35
   ATP_C10H16N5O13P3 + Pyridoxine_C8H11NO3 -> ADP_C10H15N5O10P2 + H+ + Pyridoxine 5'-phosphate_C8H12NO6P  (cytosol)
   Genes: FAEPRAA2165_01703

5. pyridoxamine kinase, EC 2.7.1.35
   ATP_C10H16N5O13P3 + Pyridoxamine_C8H12N2O2 -> ADP_C10H15N5O10P2 + H+ + Pyridoxamine 5'-phosphate_C8H13N2O5P  (cytosol)
   Genes: FAEPRAA2165_01703

6. hypothetical enyme, EC 3.1.3.74
   H2O_H2O + Pyridoxamine 5'-phosphate_C8H13N2O5P -> Phosphate_H3O4P + Pyridoxamine_C8H12N2O2  (cytosol)
   Genes: FAEPRAA2165_01703

Genes: FAEPRAA2165_00422, FAEPRAA2165_02385, FAEPRAA2165_01703